Pathway figure: Mitochondria in pathogenesis of type 2 diabetes mellitus
Paper: Role of mitochondria in pathogenesis of type 2 diabetes mellitus. Pankaj Prasun. J Diabetes Metab Disord. 2020 Dec;19(2):2017-2022. PMC7843747, F2
Automatic matches of the figure's words to Homo sapiens gene names (unchecked): PDK1

Caption: Insulin signaling pathway. Binding of insulin to the extracellular (α) domain leads to phosphorylation of IRS by the β domain, which in turn activates PI3K leading to conversion of PIP2 to PIP3. PIP3 activates PDK1. AKT is activated by the combined actions of PDK1 and mTORC2. AKT activation results in metabolic actions of insulin. DAG and ceramide inhibits insulin signaling by inhibiting IRS and AKT, respectively. DAG: Diacylglycerol; IRS: insulin receptor substrate; mTORC2: mammalian target of rapamycin complex 2; PDK1: phosphoinositide dependent protein kinase 1; PI3K: phosphoinositide 3-kinase; PIP2: phosphatidylinositol bisphosphate; PIP3: phosphatidylinositol triphosphate
